Pathway figure: Upregulation of glycolysis and the pentose phosphate pathway by compound 3b in HepG2 cells leading to increased ribose synthesis
Paper: A Novel Anti-Hepatitis C Virus and Antiproliferative Agent Alters Metabolic Networks in HepG2 and Hep3B Cells. Adrian Keogh, et al. Metabolites. 2017 Jun;7(2):23. PMC5487994, F7

Caption: Upregulation of glycolysis and the pentose phosphate pathway by compound 3b in HepG2 cells leading to increased ribose synthesis. PAR means peak area ratio (relative concentration). Horizontal lines represent medians. n.s. means not statistically significantly different; *** means p < 0.001; and **** means p < 0.0001.
